# Tas2r119
Organism: Mus musculus
Protein name: Taste receptor type 2 member 119

Ligands in cell-cell communication lists:
Agt (Angiotensinogen): listed by NicheNet v1; predicted
Apln (Apelin): listed by NicheNet v1; predicted
Ccl19 (C-C motif chemokine 19): listed by NicheNet v1; predicted
Ccl20 (C-C motif chemokine 20): listed by NicheNet v1; predicted
Ccl21a (C-C motif chemokine 21a): listed by NicheNet v1; predicted
Ccl25 (C-C motif chemokine 25): listed by NicheNet v1; predicted
Ccl28 (C-C motif chemokine 28): listed by NicheNet v1; predicted
Ccl5 (C-C motif chemokine 5): listed by NicheNet v1; predicted
Cort (Cortistatin): listed by NicheNet v1; predicted
Cxcl1 (Growth-regulated alpha protein): listed by NicheNet v1; predicted
Cxcl10 (C-X-C motif chemokine 10): listed by NicheNet v1; predicted
Cxcl11 (C-X-C motif chemokine 11): listed by NicheNet v1; predicted
Cxcl12 (Stromal cell-derived factor 1): listed by NicheNet v1; predicted
Cxcl13 (C-X-C motif chemokine 13): listed by NicheNet v1; predicted
Cxcl16 (C-X-C motif chemokine 16): listed by NicheNet v1; predicted
Cxcl2 (C-X-C motif chemokine 2): listed by NicheNet v1; predicted
Cxcl5 (C-X-C motif chemokine 5): listed by NicheNet v1; predicted
Cxcl9 (C-X-C motif chemokine 9): listed by NicheNet v1; predicted
Gal (Galanin peptides): listed by NicheNet v1; predicted
Gm13306: listed by NicheNet v1; predicted
Hc: listed by NicheNet v1; predicted
Insl5 (Insulin-like peptide INSL5): listed by NicheNet v1; predicted
Npy (Pro-neuropeptide Y): listed by NicheNet v1; predicted
Pdyn (Proenkephalin-B): listed by NicheNet v1; predicted
Penk (Proenkephalin-A): listed by NicheNet v1; predicted
Pf4 (Platelet factor 4): listed by NicheNet v1; predicted
Pmch (Pro-MCH): listed by NicheNet v1; predicted
Pnoc (Prepronociceptin): listed by NicheNet v1; predicted
Pomc (Pro-opiomelanocortin): listed by NicheNet v1; predicted
Ppbp: listed by NicheNet v1; predicted
Ppy (Pancreatic polypeptide prohormone): listed by NicheNet v1; predicted
Pyy (Peptide YY): listed by NicheNet v1; predicted
Rln3 (Relaxin-3): listed by NicheNet v1; predicted
Saa1 (Serum amyloid A-1 protein): listed by NicheNet v1; predicted
Sst (Somatostatin): listed by NicheNet v1; predicted